Class: catalytic receptor

Ligands:
1. compound 20 [PMID: 23489211] (inhibitor, inhibition; pIC50 5.8; mouse; PMID 23489211)

Target: EPH receptor A6
Family: Type XIII RTKs: Ephrin receptor family
Genes: human EPHA6; mouse Epha6; rat Epha6